# isoquinoline 17 [PMID: 30122040]
Type: synthetic organic

Targets:
1. kelch like ECH-associated protein 1 [KEAP1] (binding; pIC50 7.2; human; PMID 30122040)
2. kelch like ECH-associated protein 1 [KEAP1] (binding; pKd 7.0; human; PMID 30122040)